L-aspartate semialdehyde sulfurtransferase
EC 2.8.1.16
Class: Transferases > Transferring sulfur-containing groups > Sulfurtransferases
Systematic name: hydrogen sulfide:L-aspartate-4-semialdehyde sulfurtransferase
Also called: MA1821 (locus name); MJ0100 (locus name)

[Reaction]
  hydrogen sulfide + L-aspartate 4-semialdehyde + 2 reduced ferredoxin [iron-sulfur] cluster + 2 H+ = L-homocysteine + H2O + 2 oxidized ferredoxin [iron-sulfur] cluster

[Reactions in KEGG]
  Hydrogen sulfide + L-Aspartate 4-semialdehyde + 2 Reduced ferredoxin + 2 H+ <=> L-Homocysteine + H2O + 2 Oxidized ferredoxin (R12505)

[Substrates]
  hydrogen sulfide; L-aspartate 4-semialdehyde; reduced ferredoxin [iron-sulfur] cluster; H+

[Products]
  L-homocysteine; H2O; oxidized ferredoxin [iron-sulfur] cluster

[Pathways]
  Cysteine and methionine metabolism (map00270)
  Metabolic pathways (map01100)

[Comment]
  The enzyme, characterized from the archaeon Methanosarcina acetivorans, participates in an L-methionine biosysnthetic pathway found in most of the methanogenic archaea.

[Orthologs]
  L-aspartate semialdehyde sulfurtransferase (K23975)

[History]
  EC 2.8.1.16 created 2019

[References]
  Rauch BJ et al. Novel proteins for homocysteine biosynthesis in anaerobic microorganisms. Mol Microbiol 94:1330-42 (2014) PMID:25315403
  Allen KD et al. Homocysteine is biosynthesized from aspartate semialdehyde and hydrogen sulfide in methanogenic archaea. Biochemistry 54:3129-32 (2015) PMID:25938369
